Pathway figure: Xanthone Biosynthetic Pathway in Plants: A Review
Paper: Xanthone Biosynthetic Pathway in Plants: A Review. Juwairiah Remali, et al. Front Plant Sci. 2022;13:809497. PMC9024401, F5

Caption: Proposed biosynthetic pathways of several xanthone derivatives derived from 1,3,7-trihydroxyxanthone precursor. Dotted arrows indicate hypothetical/proposed pathways while protein activities detected at the molecular level are in bold (refer to ). CoASH, coenzyme A; DMAPP, dimethylallyl pyrophosphate; PT8PX, 8-prenylxanthone-forming prenyltransferase; PTpat, patulone-forming prenyltransferase; StrAT2, malonyl-CoA acyltransferase; StrGT9, norathyriol 6-O-glucosyltransferase; UDP, uridine diphosphate; X6H, xanthone 6-hydroxylase.
